A KEGG ortholog group

## Diseases
  Hereditary sensory and autonomic neuropathy (H00265)

## Functional classification
  KEGG Orthology (KO) > Brite Hierarchies > Protein families: genetic information processing > Chromosome and associated proteins
  Chromosome and associated proteins > Eukaryotic type > Histone modification proteins > HMTs (histone methyltransferases) > HKMTs (histone lysine methyltransferases)

This ortholog is PR domain zinc finger protein 12.
KEGG ortholog K24255
Symbol: PRDM12
EC: 2.1.1.-

## Genes in model organisms
  Homo sapiens (human): PRDM12
  Mus musculus (house mouse): Prdm12
  Rattus norvegicus (rat): Prdm12
  Danio rerio (zebrafish): prdm12a, prdm12b

## References
  Chen YC et al. Transcriptional regulator PRDM12 is essential for human pain perception. Nat Genet 47:803-8 (2015) doi:10.1038/ng.3308
